dTDP-β-L-mycarose biosynthesis

Organisms with evidence: Escherichia coli str. K-12 substr. MG1655, Saccharopolyspora spinosa, Haloferax volcanii, Streptomyces antibioticus, Saccharopolyspora erythraea NRRL 2338, Escherichia coli, Streptomyces sp. KCTC 0041BP, Aneurinibacillus thermoaerophilus, Streptomyces venezuelae, Actinoalloteichus caeruleus, Streptomyces argillaceus, Streptomyces ravidus, Streptomyces fradiae, Streptomyces peucetius subsp. caesius, Sulfurisphaera tokodaii, Micromonospora megalomicea, Streptomyces venezuelae ATCC 10712, Amycolatopsis orientalis
Source: MetaCyc
The source copy stores no step order; order and directions below are inferred from shared metabolites.

Reaction steps:
1. dTTP + α-D-glucopyranose 1-phosphate + H+ => dTDP-α-D-glucose + diphosphate (EC 2.7.7.24; DTDPGLUCOSEPP-RXN)
   enzyme: dTDP-glucose pyrophosphorylase [Escherichia coli], encoded by rffH (b3789); located in cytosol
   enzyme: glucose-1-phosphate thymidylyltransferase [Saccharopolyspora spinosa], encoded by gtt (Q93EK1)
   enzyme: glucose-1-phosphate thymidylyltransferase [Haloferax volcanii], encoded by agl11 (HVO_2057)
   enzyme: glucose-1-phosphate thymidylyltransferase [Streptomyces antibioticus], encoded by oleS (Q9RR29)
   enzyme: glucose-1-phosphate thymidylyltransferase [Saccharopolyspora erythraea], encoded by rfbA (A4FPS2)
   enzyme: glucose-1-phosphate thymidylyltransferase [Escherichia coli], encoded by rmlA (Q6E7F3)
   enzyme: glucose-1-phosphate thymidylyltransferase [Streptomyces sp. KCTC 0041BP], encoded by gerD (Q331R2)
   enzyme: glucose-1-phosphate thymidylyltransferase [Aneurinibacillus thermoaerophilus], encoded by rmlA (Q6T1W3)
   enzyme: glucose-1-phosphate thymidylyltransferase [Streptomyces venezuelae], encoded by desIII (Q9ZGH2), jadQ
   enzyme: glucose-1-phosphate thymidylyltransferase [Actinoalloteichus caeruleus], encoded by novV (Q9L9E6)
   enzyme: dTDP-glucose pyrophosphorylase [Escherichia coli], encoded by rfbA (b2039); cofactors: Mg2+; inhibited by UDP-D-glucose (competitive), diphosphate, dTDP-β-L-rhamnose, dTDP-α-D-glucose; located in cytosol
   enzyme: glucose-1-phosphate thymidylyltransferase, gene not recorded
   enzyme: glucose-1-phosphate thymidylyltransferase [Streptomyces argillaceus], encoded by mtmD (Q194R4)
   enzyme: glucose-1-phosphate thymidylyltransferase [Streptomyces ravidus], encoded by ravd (D1H0J0)
   enzyme: glucose-1-phosphate thymidylyltransferase [Streptomyces fradiae], encoded by tylA1 (Q54143)
   enzyme: glucose-1-phosphate thymidylyltransferase [Streptomyces peucetius subsp. caesius], encoded by dnmL (C6K8M0)
   enzyme: glucose-1-phosphate thymidylyltransferase [Sulfolobus tokodaii], encoded by ST0452 (STK_04520); cofactors: Mg2+
   enzyme: glucose-1-phosphate thymidylyltransferase [Micromonospora megalomicea], encoded by megL
2. dTDP-α-D-glucose => H2O + dTDP-4-dehydro-6-deoxy-α-D-glucopyranose (EC 4.2.1.46; DTDPGLUCDEHYDRAT-RXN)
   enzyme: dTDP-glucose 4,6-dehydratase [Streptomyces sp. KCTC 0041BP], encoded by gerE (Q331R3); cofactors: NAD+
   enzyme: dTDP-glucose 4,6-dehydratase [Escherichia coli], encoded by rmlB (Q6E7F4)
   enzyme: dTDP-glucose 4,6-dehydratase [Aneurinibacillus thermoaerophilus], encoded by rmlB (Q6T1W2)
   enzyme: dTDP-glucose 4,6-dehydratase [Streptomyces venezuelae], encoded by desIV (Q9ZGH3), jadT (Q939Q5)
   enzyme: dTDP-glucose 4,6-dehydratase [Actinoalloteichus caeruleus], encoded by novT (Q9L9E8)
   enzyme: dTDP-glucose 4,6-dehydratase, gene not recorded
   enzyme: dTDP-glucose 4,6-dehydratase [Streptomyces fradiae], encoded by tylA2 (Q54144)
   enzyme: dTDP-glucose 4,6-dehydratase [Escherichia coli], encoded by rfbB (b2041); cofactors: NAD+; inhibited by R'C(R)SH, dTDP-6-deoxy-α-D-glucose (competitive); located in cytosol
   enzyme: dTDP-glucose 4,6-dehydratase [Streptomyces argillaceus], encoded by mtmE (Q194R3)
   enzyme: dTDP-D-glucose 4,6-dehydratase [Streptomyces peucetius subsp. caesius], encoded by dnmM (Q9R5L1); cofactors: NAD+
   enzyme: dTDP-glucose 4,6-dehydratase [Streptomyces ravidus], encoded by ravE (D1H0J1); cofactors: NAD+
   enzyme: dTDP-glucose 4,6-dehydratase [Streptomyces antibioticus], encoded by oleE (Q9RR28)
   enzyme: dTDP-glucose-4,6-dehydratase [Haloferax volcanii], encoded by agl12 (HVO_2059)
   enzyme: dTDP-glucose 4,6-dehydratase [Saccharopolyspora erythraea], encoded by gdh (Q54116); cofactors: NAD+; inhibited by dTTP (competitive), dTDP (competitive)
   enzyme: dTDP-glucose 4,6-dehydratase [Escherichia coli], encoded by rffG (b3788); cofactors: NAD+; located in cytosol
   enzyme: dTDP-glucose 4,6-dehydratase [Saccharopolyspora spinosa], encoded by gdh (Q93EK0); activated by NAD+
   enzyme: dTDP-glucose 4,6-dehydratase [Micromonospora megalomicea], encoded by megM
3. dTDP-4-dehydro-6-deoxy-α-D-glucopyranose => dTDP-2,6-dideoxy-D-glycero-hex-2-enos-4-ulose + H2O + H+ (RXN-12404)
   enzyme: dTDP-4-dehydro-6-deoxy-D-glucose 2,3-dehydratase [Streptomyces argillaceus], encoded by mtmV (Q194Q2)
   enzyme: dTDP-4-dehydro-6-deoxy-D-glucose 2,3-dehydratase [Saccharopolyspora spinosa], encoded by spnO (A8926_6443)
   enzyme: dTDP-4-dehydro-6-deoxy-D-glucose 2,3-dehydratase [Saccharopolyspora erythraea], encoded by eryBVI (A4F7N4)
   enzyme: dTDP-4-dehydro-6-deoxy-D-glucose 2,3-dehydratase [Amycolatopsis orientalis], encoded by evaA (O52793)
   enzyme: dTDP-4-dehydro-6-deoxy-D-glucose 2,3-dehydratase [Streptomyces antibioticus], encoded by oleV (Q9RR31)
   enzyme: dTDP-4-dehydro-6-deoxy-D-glucose 2,3-dehydratase [Micromonospora megalomicea], encoded by megBVI (Q9F841)
   enzyme: dTDP-4-dehydro-6-deoxy-D-glucose 2,3-dehydratase [Streptomyces venezuelae], encoded by jadO (Q9AL96)
4. dTDP-2,6-dideoxy-D-glycero-hex-2-enos-4-ulose + NAD(P)H + 2 H+ => dTDP-4-dehydro-2,6-dideoxy-α-D-allose + NAD(P)+ (EC 1.17.1.-; RXN-12940)
   enzyme: dTDP-(2R,6S)-6-hydroxy-2-methyl-3-oxo-3,6-dihydro-2H-pyran-4-olate 3-ketoreductase (dTDP-4-dehydro-2,6-dideoxy-α-D-allose-forming) [Micromonospora megalomicea], encoded by megBIIb (Q9F833) + megBIIa (Q9F825)
   enzyme: dTDP-(2R,6S)-6-hydroxy-2-methyl-3-oxo-3,6-dihydro-2H-pyran-4-olate 3-ketoreductase (dTDP-4-dehydro-2,6-dideoxy-α-D-allose-forming) [Saccharopolyspora erythraea], encoded by eryBII (A4F7P4)
5. S-adenosyl-L-methionine + dTDP-4-dehydro-2,6-dideoxy-α-D-allose => S-adenosyl-L-homocysteine + dTDP-4-dehydro-3-C-methyl-2,6-dideoxy-α-L-allose + H+ (EC 2.1.1.-; RXN-12941)
   enzyme: dTDP-4-dehydro-2,6-dideoxy-α-D-allose 3-C-methyltransferase [Saccharopolyspora erythraea], encoded by eryBIII (A4F7P8)
6. dTDP-4-dehydro-3-C-methyl-2,6-dideoxy-α-L-allose => dTDP-4-dehydro-3-C-methyl-2,6-dideoxy-β-L-galactose (EC 5.1.3.-; RXN-12942)
   enzyme: dTDP-4-dehydro-3-C-methyl-2,6-dideoxy-α-L-allose 5-epimerase, gene not recorded
   enzyme: dTDP-4-dehydro-3-C-methyl-2,6-dideoxy-alpha-L-allose 5-epimerase [Saccharopolyspora erythraea], encoded by eryBVII
7. dTDP-4-dehydro-3-C-methyl-2,6-dideoxy-β-L-galactose + NADPH + H+ => dTDP-β-L-mycarose + NADP+ (EC 1.1.1.-; RXN-12935)
   enzyme: dTDP-4-dehydro-3-methyl-2,6-dideoxy-α-L-galactose 4-ketoreductase [Saccharopolyspora erythraea], encoded by eryBIV (A4F7N7)

Genes (44): rffH, gtt, agl11, oleS, rfbA, rmlA, gerD, desIII, novV, mtmD, ravd, tylA1, dnmL, ST0452, megL, jadQ, gerE, rmlB, desIV, novT, tylA2, rfbB, jadT, mtmE, dnmM, ravE, oleE, agl12, gdh, rffG, megM, mtmV, spnO, eryBVI, evaA, oleV, megBVI, jadO, megBIIb, megBIIa, eryBII, eryBIII, eryBVII, eryBIV

Identifier: PWY-6976
Synonyms: dTDP-β-L-mycarose biosynthesis
Pathway class: dTDP-sugar Biosynthesis
Part of: superpathway of erythromycin biosynthesis; superpathway of megalomicin A biosynthesis; superpathway of dTDP-glucose-derived antibiotic building blocks biosynthesis
Expected taxonomic range: Bacteria
Key reactions: dTDP-4-dehydro-3-methyl-2,6-dideoxy-alpha-L-galactose 4-ketoreductase
